Causal activity model. Organism: Saccharomyces cerevisiae S288C.

1. maltose transmembrane transporter activity, enabled by S000029681 [direct assay: PMID 12702465]
   occurs in: membrane [PMID 12702465]
   part of: maltose transmembrane transport [PMID 12702465]
2. maltose transmembrane transporter activity, enabled by S000029658 [genetic interaction: PMID 1999393]
   occurs in: plasma membrane [PMID 16741702]
   part of: maltose transmembrane transport [PMID 1999393, PMID 6371820, PMID 8594329]
3. maltose transmembrane transporter activity, enabled by S000029686 [sequence similarity: PMID 2549370]
   occurs in: plasma membrane [PMID 2549370]
   part of: maltose transmembrane transport [PMID 2549370]
4. alpha-1,4-glucosidase activity, enabled by S000029690 [direct assay: PMID 8636115]
   occurs in: cellular_component [GO_REF:0000015]
   part of: maltose catabolic process [PMID 2993804, PMID 6371820]
5. alpha-1,4-glucosidase activity, enabled by S000029682 [sequence similarity: PMID 2549370]
   occurs in: cellular_component [GO_REF:0000015]
   part of: maltose catabolic process [PMID 2549370]
6. alpha-1,4-glucosidase activity, enabled by S000029687 [sequence similarity: PMID 2549370]
   occurs in: cellular_component [GO_REF:0000015]
   part of: maltose catabolic process [PMID 2549370]
7. DNA-binding transcription factor activity, enabled by MAL63 [mutant phenotype: PMID 10447589]
   occurs in: nucleus [PMID 10447589]
   part of: regulation of DNA-templated transcription [PMID 10447589]
8. DNA-binding transcription factor activity, enabled by MAL33 [sequence similarity: PMID 10447589]
   occurs in: nucleus [PMID 10447589]
   part of: regulation of DNA-templated transcription [PMID 10447589]
9. DNA-binding transcription factor activity, enabled by S000029657 [sequence similarity: PMID 2549370]
   occurs in: nucleus [PMID 2549370]
   part of: regulation of DNA-templated transcription (part of maltose catabolic process) [PMID 2549370]
10. DNA-binding transcription factor activity, enabled by S000029688 [sequence similarity: PMID 10447589]
   occurs in: nucleus [PMID 10447589]
   part of: regulation of DNA-templated transcription (part of maltose catabolic process) [PMID 10447589]

Gene products: MAL33, MAL63, S000029657, S000029658, S000029681, S000029682, S000029686, S000029687, S000029688, S000029690

Model: multigene family of MAL loci in Saccharomyces